Reactions recorded in HMDB (Homo sapiens)

4-(2,4-dihydroxyphenyl)-8-[(E)-2-(2,4-dihydroxyphenyl)ethenyl]-10,18,20-trihydroxy-14-methyl-3,5,15-trioxahexacyclo[12.7.1.0²,⁴.0²,¹².0⁶,¹¹.0¹⁶,²¹]docosa-6,8,10,16,18,20-hexaen-13-one = 6-{2-[(E)-2-[4-(2,4-dihydroxyphenyl)-10,18,20-trihydroxy-14-methyl-13-oxo-3,5,15-trioxahexacyclo[12.7.1.0²,⁴.0²,¹².0⁶,¹¹.0¹⁶,²¹]docosa-6,8,10,16,18,20-hexaen-8-yl]ethenyl]-5-hydroxyphenoxy}-3,4,5-trihydroxyoxane-2-carboxylic acid
4-(2,4-dihydroxyphenyl)-8-[(E)-2-(2,4-dihydroxyphenyl)ethenyl]-10,18,20-trihydroxy-14-methyl-3,5,15-trioxahexacyclo[12.7.1.0²,⁴.0²,¹².0⁶,¹¹.0¹⁶,²¹]docosa-6,8,10,16,18,20-hexaen-13-one = 6-{[4-(2,4-dihydroxyphenyl)-8-[(E)-2-(2,4-dihydroxyphenyl)ethenyl]-10,20-dihydroxy-14-methyl-13-oxo-3,5,15-trioxahexacyclo[12.7.1.0²,⁴.0²,¹².0⁶,¹¹.0¹⁶,²¹]docosa-6,8,10,16,18,20-hexaen-18-yl]oxy}-3,4,5-trihydroxyoxane-2-carboxylic acid
8-[(E)-2-(2,4-dihydroxyphenyl)ethenyl]-10,18-dihydroxy-14-methyl-4-(2,4,5-trihydroxyphenyl)-3,5,15-trioxahexacyclo[12.7.1.0²,⁴.0²,¹².0⁶,¹¹.0¹⁶,²¹]docosa-6,8,10,16(21),17,19-hexaen-13-one = 6-(5-{8-[(E)-2-(2,4-dihydroxyphenyl)ethenyl]-10,18-dihydroxy-14-methyl-13-oxo-3,5,15-trioxahexacyclo[12.7.1.0²,⁴.0²,¹².0⁶,¹¹.0¹⁶,²¹]docosa-6,8,10,16(21),17,19-hexaen-4-yl}-2,4-dihydroxyphenoxy)-3,4,5-trihydroxyoxane-2-carboxylic acid
8-[(E)-2-(2,4-dihydroxyphenyl)ethenyl]-10,18-dihydroxy-14-methyl-4-(2,4,5-trihydroxyphenyl)-3,5,15-trioxahexacyclo[12.7.1.0²,⁴.0²,¹².0⁶,¹¹.0¹⁶,²¹]docosa-6,8,10,16(21),17,19-hexaen-13-one = 6-(4-{8-[(E)-2-(2,4-dihydroxyphenyl)ethenyl]-10,18-dihydroxy-14-methyl-13-oxo-3,5,15-trioxahexacyclo[12.7.1.0²,⁴.0²,¹².0⁶,¹¹.0¹⁶,²¹]docosa-6,8,10,16(21),17,19-hexaen-4-yl}-2,5-dihydroxyphenoxy)-3,4,5-trihydroxyoxane-2-carboxylic acid
8-[(E)-2-(2,4-dihydroxyphenyl)ethenyl]-10,18-dihydroxy-14-methyl-4-(2,4,5-trihydroxyphenyl)-3,5,15-trioxahexacyclo[12.7.1.0²,⁴.0²,¹².0⁶,¹¹.0¹⁶,²¹]docosa-6,8,10,16(21),17,19-hexaen-13-one = 6-(2-{8-[(E)-2-(2,4-dihydroxyphenyl)ethenyl]-10,18-dihydroxy-14-methyl-13-oxo-3,5,15-trioxahexacyclo[12.7.1.0²,⁴.0²,¹².0⁶,¹¹.0¹⁶,²¹]docosa-6,8,10,16(21),17,19-hexaen-4-yl}-4,5-dihydroxyphenoxy)-3,4,5-trihydroxyoxane-2-carboxylic acid
8-[(E)-2-(2,4-dihydroxyphenyl)ethenyl]-10,18-dihydroxy-14-methyl-4-(2,4,5-trihydroxyphenyl)-3,5,15-trioxahexacyclo[12.7.1.0²,⁴.0²,¹².0⁶,¹¹.0¹⁶,²¹]docosa-6,8,10,16(21),17,19-hexaen-13-one = 6-({8-[(E)-2-(2,4-dihydroxyphenyl)ethenyl]-18-hydroxy-14-methyl-13-oxo-4-(2,4,5-trihydroxyphenyl)-3,5,15-trioxahexacyclo[12.7.1.0²,⁴.0²,¹².0⁶,¹¹.0¹⁶,²¹]docosa-6,8,10,16(21),17,19-hexaen-10-yl}oxy)-3,4,5-trihydroxyoxane-2-carboxylic acid
8-[(E)-2-(2,4-dihydroxyphenyl)ethenyl]-10,18-dihydroxy-14-methyl-4-(2,4,5-trihydroxyphenyl)-3,5,15-trioxahexacyclo[12.7.1.0²,⁴.0²,¹².0⁶,¹¹.0¹⁶,²¹]docosa-6,8,10,16(21),17,19-hexaen-13-one = 6-{4-[(E)-2-[10,18-dihydroxy-14-methyl-13-oxo-4-(2,4,5-trihydroxyphenyl)-3,5,15-trioxahexacyclo[12.7.1.0²,⁴.0²,¹².0⁶,¹¹.0¹⁶,²¹]docosa-6,8,10,16(21),17,19-hexaen-8-yl]ethenyl]-3-hydroxyphenoxy}-3,4,5-trihydroxyoxane-2-carboxylic acid
8-[(E)-2-(2,4-dihydroxyphenyl)ethenyl]-10,18-dihydroxy-14-methyl-4-(2,4,5-trihydroxyphenyl)-3,5,15-trioxahexacyclo[12.7.1.0²,⁴.0²,¹².0⁶,¹¹.0¹⁶,²¹]docosa-6,8,10,16(21),17,19-hexaen-13-one = 6-{2-[(E)-2-[10,18-dihydroxy-14-methyl-13-oxo-4-(2,4,5-trihydroxyphenyl)-3,5,15-trioxahexacyclo[12.7.1.0²,⁴.0²,¹².0⁶,¹¹.0¹⁶,²¹]docosa-6,8,10,16(21),17,19-hexaen-8-yl]ethenyl]-5-hydroxyphenoxy}-3,4,5-trihydroxyoxane-2-carboxylic acid
8-[(E)-2-(2,4-dihydroxyphenyl)ethenyl]-10,18-dihydroxy-14-methyl-4-(2,4,5-trihydroxyphenyl)-3,5,15-trioxahexacyclo[12.7.1.0²,⁴.0²,¹².0⁶,¹¹.0¹⁶,²¹]docosa-6,8,10,16(21),17,19-hexaen-13-one = 6-({8-[(E)-2-(2,4-dihydroxyphenyl)ethenyl]-10-hydroxy-14-methyl-13-oxo-4-(2,4,5-trihydroxyphenyl)-3,5,15-trioxahexacyclo[12.7.1.0²,⁴.0²,¹².0⁶,¹¹.0¹⁶,²¹]docosa-6,8,10,16(21),17,19-hexaen-18-yl}oxy)-3,4,5-trihydroxyoxane-2-carboxylic acid
8-[(E)-2-(2,4-dihydroxyphenyl)ethenyl]-10,18-dihydroxy-14-methyl-4-(2,4,5-trihydroxyphenyl)-3,5,15-trioxahexacyclo[12.7.1.0²,⁴.0²,¹².0⁶,¹¹.0¹⁶,²¹]docosa-6,8,10,16(21),17,19-hexaen-13-one = 4-(2,4-dihydroxy-5-methoxyphenyl)-8-[(E)-2-(2,4-dihydroxyphenyl)ethenyl]-10,18-dihydroxy-14-methyl-3,5,15-trioxahexacyclo[12.7.1.0²,⁴.0²,¹².0⁶,¹¹.0¹⁶,²¹]docosa-6,8,10,16(21),17,19-hexaen-13-one
4-(2,4-dihydroxyphenyl)-10,18-dihydroxy-14-methyl-8-[(E)-2-(2,4,5-trihydroxyphenyl)ethenyl]-3,5,15-trioxahexacyclo[12.7.1.0²,⁴.0²,¹².0⁶,¹¹.0¹⁶,²¹]docosa-6,8,10,16(21),17,19-hexaen-13-one = 6-{5-[(E)-2-[4-(2,4-dihydroxyphenyl)-10,18-dihydroxy-14-methyl-13-oxo-3,5,15-trioxahexacyclo[12.7.1.0²,⁴.0²,¹².0⁶,¹¹.0¹⁶,²¹]docosa-6,8,10,16(21),17,19-hexaen-8-yl]ethenyl]-2,4-dihydroxyphenoxy}-3,4,5-trihydroxyoxane-2-carboxylic acid
4-(2,4-dihydroxyphenyl)-10,18-dihydroxy-14-methyl-8-[(E)-2-(2,4,5-trihydroxyphenyl)ethenyl]-3,5,15-trioxahexacyclo[12.7.1.0²,⁴.0²,¹².0⁶,¹¹.0¹⁶,²¹]docosa-6,8,10,16(21),17,19-hexaen-13-one = 6-(4-{10,18-dihydroxy-14-methyl-13-oxo-8-[(E)-2-(2,4,5-trihydroxyphenyl)ethenyl]-3,5,15-trioxahexacyclo[12.7.1.0²,⁴.0²,¹².0⁶,¹¹.0¹⁶,²¹]docosa-6,8,10,16(21),17,19-hexaen-4-yl}-3-hydroxyphenoxy)-3,4,5-trihydroxyoxane-2-carboxylic acid
4-(2,4-dihydroxyphenyl)-10,18-dihydroxy-14-methyl-8-[(E)-2-(2,4,5-trihydroxyphenyl)ethenyl]-3,5,15-trioxahexacyclo[12.7.1.0²,⁴.0²,¹².0⁶,¹¹.0¹⁶,²¹]docosa-6,8,10,16(21),17,19-hexaen-13-one = 6-(2-{10,18-dihydroxy-14-methyl-13-oxo-8-[(E)-2-(2,4,5-trihydroxyphenyl)ethenyl]-3,5,15-trioxahexacyclo[12.7.1.0²,⁴.0²,¹².0⁶,¹¹.0¹⁶,²¹]docosa-6,8,10,16(21),17,19-hexaen-4-yl}-5-hydroxyphenoxy)-3,4,5-trihydroxyoxane-2-carboxylic acid
4-(2,4-dihydroxyphenyl)-10,18-dihydroxy-14-methyl-8-[(E)-2-(2,4,5-trihydroxyphenyl)ethenyl]-3,5,15-trioxahexacyclo[12.7.1.0²,⁴.0²,¹².0⁶,¹¹.0¹⁶,²¹]docosa-6,8,10,16(21),17,19-hexaen-13-one = 6-{[4-(2,4-dihydroxyphenyl)-18-hydroxy-14-methyl-13-oxo-8-[(E)-2-(2,4,5-trihydroxyphenyl)ethenyl]-3,5,15-trioxahexacyclo[12.7.1.0²,⁴.0²,¹².0⁶,¹¹.0¹⁶,²¹]docosa-6,8,10,16(21),17,19-hexaen-10-yl]oxy}-3,4,5-trihydroxyoxane-2-carboxylic acid
4-(2,4-dihydroxyphenyl)-10,18-dihydroxy-14-methyl-8-[(E)-2-(2,4,5-trihydroxyphenyl)ethenyl]-3,5,15-trioxahexacyclo[12.7.1.0²,⁴.0²,¹².0⁶,¹¹.0¹⁶,²¹]docosa-6,8,10,16(21),17,19-hexaen-13-one = 6-{4-[(E)-2-[4-(2,4-dihydroxyphenyl)-10,18-dihydroxy-14-methyl-13-oxo-3,5,15-trioxahexacyclo[12.7.1.0²,⁴.0²,¹².0⁶,¹¹.0¹⁶,²¹]docosa-6,8,10,16(21),17,19-hexaen-8-yl]ethenyl]-2,5-dihydroxyphenoxy}-3,4,5-trihydroxyoxane-2-carboxylic acid
4-(2,4-dihydroxyphenyl)-10,18-dihydroxy-14-methyl-8-[(E)-2-(2,4,5-trihydroxyphenyl)ethenyl]-3,5,15-trioxahexacyclo[12.7.1.0²,⁴.0²,¹².0⁶,¹¹.0¹⁶,²¹]docosa-6,8,10,16(21),17,19-hexaen-13-one = 6-{2-[(E)-2-[4-(2,4-dihydroxyphenyl)-10,18-dihydroxy-14-methyl-13-oxo-3,5,15-trioxahexacyclo[12.7.1.0²,⁴.0²,¹².0⁶,¹¹.0¹⁶,²¹]docosa-6,8,10,16(21),17,19-hexaen-8-yl]ethenyl]-4,5-dihydroxyphenoxy}-3,4,5-trihydroxyoxane-2-carboxylic acid
4-(2,4-dihydroxyphenyl)-10,18-dihydroxy-14-methyl-8-[(E)-2-(2,4,5-trihydroxyphenyl)ethenyl]-3,5,15-trioxahexacyclo[12.7.1.0²,⁴.0²,¹².0⁶,¹¹.0¹⁶,²¹]docosa-6,8,10,16(21),17,19-hexaen-13-one = 6-{[4-(2,4-dihydroxyphenyl)-10-hydroxy-14-methyl-13-oxo-8-[(E)-2-(2,4,5-trihydroxyphenyl)ethenyl]-3,5,15-trioxahexacyclo[12.7.1.0²,⁴.0²,¹².0⁶,¹¹.0¹⁶,²¹]docosa-6,8,10,16(21),17,19-hexaen-18-yl]oxy}-3,4,5-trihydroxyoxane-2-carboxylic acid
4-(2,4-dihydroxyphenyl)-10,18-dihydroxy-14-methyl-8-[(E)-2-(2,4,5-trihydroxyphenyl)ethenyl]-3,5,15-trioxahexacyclo[12.7.1.0²,⁴.0²,¹².0⁶,¹¹.0¹⁶,²¹]docosa-6,8,10,16(21),17,19-hexaen-13-one = 8-[(E)-2-(2,4-dihydroxy-5-methoxyphenyl)ethenyl]-4-(2,4-dihydroxyphenyl)-10,18-dihydroxy-14-methyl-3,5,15-trioxahexacyclo[12.7.1.0²,⁴.0²,¹².0⁶,¹¹.0¹⁶,²¹]docosa-6,8,10,16(21),17,19-hexaen-13-one
4-(2,4-dihydroxyphenyl)-8-[(E)-2-(2,4-dihydroxyphenyl)ethenyl]-10,12,18-trihydroxy-14-methyl-3,5,15-trioxahexacyclo[12.7.1.0²,⁴.0²,¹².0⁶,¹¹.0¹⁶,²¹]docosa-6,8,10,16(21),17,19-hexaen-13-one = 6-(4-{8-[(E)-2-(2,4-dihydroxyphenyl)ethenyl]-10,12,18-trihydroxy-14-methyl-13-oxo-3,5,15-trioxahexacyclo[12.7.1.0²,⁴.0²,¹².0⁶,¹¹.0¹⁶,²¹]docosa-6,8,10,16(21),17,19-hexaen-4-yl}-3-hydroxyphenoxy)-3,4,5-trihydroxyoxane-2-carboxylic acid
4-(2,4-dihydroxyphenyl)-8-[(E)-2-(2,4-dihydroxyphenyl)ethenyl]-10,12,18-trihydroxy-14-methyl-3,5,15-trioxahexacyclo[12.7.1.0²,⁴.0²,¹².0⁶,¹¹.0¹⁶,²¹]docosa-6,8,10,16(21),17,19-hexaen-13-one = 6-(2-{8-[(E)-2-(2,4-dihydroxyphenyl)ethenyl]-10,12,18-trihydroxy-14-methyl-13-oxo-3,5,15-trioxahexacyclo[12.7.1.0²,⁴.0²,¹².0⁶,¹¹.0¹⁶,²¹]docosa-6,8,10,16(21),17,19-hexaen-4-yl}-5-hydroxyphenoxy)-3,4,5-trihydroxyoxane-2-carboxylic acid
4-(2,4-dihydroxyphenyl)-8-[(E)-2-(2,4-dihydroxyphenyl)ethenyl]-10,12,18-trihydroxy-14-methyl-3,5,15-trioxahexacyclo[12.7.1.0²,⁴.0²,¹².0⁶,¹¹.0¹⁶,²¹]docosa-6,8,10,16(21),17,19-hexaen-13-one = 6-{[4-(2,4-dihydroxyphenyl)-8-[(E)-2-(2,4-dihydroxyphenyl)ethenyl]-12,18-dihydroxy-14-methyl-13-oxo-3,5,15-trioxahexacyclo[12.7.1.0²,⁴.0²,¹².0⁶,¹¹.0¹⁶,²¹]docosa-6,8,10,16(21),17,19-hexaen-10-yl]oxy}-3,4,5-trihydroxyoxane-2-carboxylic acid
4-(2,4-dihydroxyphenyl)-8-[(E)-2-(2,4-dihydroxyphenyl)ethenyl]-10,12,18-trihydroxy-14-methyl-3,5,15-trioxahexacyclo[12.7.1.0²,⁴.0²,¹².0⁶,¹¹.0¹⁶,²¹]docosa-6,8,10,16(21),17,19-hexaen-13-one = 6-{4-[(E)-2-[4-(2,4-dihydroxyphenyl)-10,12,18-trihydroxy-14-methyl-13-oxo-3,5,15-trioxahexacyclo[12.7.1.0²,⁴.0²,¹².0⁶,¹¹.0¹⁶,²¹]docosa-6,8,10,16(21),17,19-hexaen-8-yl]ethenyl]-3-hydroxyphenoxy}-3,4,5-trihydroxyoxane-2-carboxylic acid
4-(2,4-dihydroxyphenyl)-8-[(E)-2-(2,4-dihydroxyphenyl)ethenyl]-10,12,18-trihydroxy-14-methyl-3,5,15-trioxahexacyclo[12.7.1.0²,⁴.0²,¹².0⁶,¹¹.0¹⁶,²¹]docosa-6,8,10,16(21),17,19-hexaen-13-one = 6-{2-[(E)-2-[4-(2,4-dihydroxyphenyl)-10,12,18-trihydroxy-14-methyl-13-oxo-3,5,15-trioxahexacyclo[12.7.1.0²,⁴.0²,¹².0⁶,¹¹.0¹⁶,²¹]docosa-6,8,10,16(21),17,19-hexaen-8-yl]ethenyl]-5-hydroxyphenoxy}-3,4,5-trihydroxyoxane-2-carboxylic acid
4-(2,4-dihydroxyphenyl)-8-[(E)-2-(2,4-dihydroxyphenyl)ethenyl]-10,12,18-trihydroxy-14-methyl-3,5,15-trioxahexacyclo[12.7.1.0²,⁴.0²,¹².0⁶,¹¹.0¹⁶,²¹]docosa-6,8,10,16(21),17,19-hexaen-13-one = 6-{[4-(2,4-dihydroxyphenyl)-8-[(E)-2-(2,4-dihydroxyphenyl)ethenyl]-10,12-dihydroxy-14-methyl-13-oxo-3,5,15-trioxahexacyclo[12.7.1.0²,⁴.0²,¹².0⁶,¹¹.0¹⁶,²¹]docosa-6,8,10,16(21),17,19-hexaen-18-yl]oxy}-3,4,5-trihydroxyoxane-2-carboxylic acid
6,7-dihydroxy-3-[(3-hydroxy-4-methoxyphenyl)methyl]-5-methoxy-3,4-dihydro-2H-1-benzopyran-4-one = 3,4,5-trihydroxy-6-({7-hydroxy-3-[(3-hydroxy-4-methoxyphenyl)methyl]-5-methoxy-4-oxo-3,4-dihydro-2H-1-benzopyran-6-yl}oxy)oxane-2-carboxylic acid
6,7-dihydroxy-3-[(3-hydroxy-4-methoxyphenyl)methyl]-5-methoxy-3,4-dihydro-2H-1-benzopyran-4-one = 3,4,5-trihydroxy-6-({6-hydroxy-3-[(3-hydroxy-4-methoxyphenyl)methyl]-5-methoxy-4-oxo-3,4-dihydro-2H-1-benzopyran-7-yl}oxy)oxane-2-carboxylic acid
6,7-dihydroxy-3-[(3-hydroxy-4-methoxyphenyl)methyl]-5-methoxy-3,4-dihydro-2H-1-benzopyran-4-one = 6-{5-[(6,7-dihydroxy-5-methoxy-4-oxo-3,4-dihydro-2H-1-benzopyran-3-yl)methyl]-2-methoxyphenoxy}-3,4,5-trihydroxyoxane-2-carboxylic acid
3-[(2,3-dihydroxy-4-methoxyphenyl)methyl]-7-hydroxy-5-methoxy-3,4-dihydro-2H-1-benzopyran-4-one = 3,4,5-trihydroxy-6-{2-hydroxy-6-[(7-hydroxy-5-methoxy-4-oxo-3,4-dihydro-2H-1-benzopyran-3-yl)methyl]-3-methoxyphenoxy}oxane-2-carboxylic acid
3-[(2,3-dihydroxy-4-methoxyphenyl)methyl]-7-hydroxy-5-methoxy-3,4-dihydro-2H-1-benzopyran-4-one = 6-({3-[(2,3-dihydroxy-4-methoxyphenyl)methyl]-5-methoxy-4-oxo-3,4-dihydro-2H-1-benzopyran-7-yl}oxy)-3,4,5-trihydroxyoxane-2-carboxylic acid
3-[(2,3-dihydroxy-4-methoxyphenyl)methyl]-7-hydroxy-5-methoxy-3,4-dihydro-2H-1-benzopyran-4-one = 3,4,5-trihydroxy-6-{2-hydroxy-3-[(7-hydroxy-5-methoxy-4-oxo-3,4-dihydro-2H-1-benzopyran-3-yl)methyl]-6-methoxyphenoxy}oxane-2-carboxylic acid
7-hydroxy-3-[hydroxy(3-hydroxy-4-methoxyphenyl)methyl]-5-methoxy-3,4-dihydro-2H-1-benzopyran-4-one = 3,4,5-trihydroxy-6-({3-[hydroxy(3-hydroxy-4-methoxyphenyl)methyl]-5-methoxy-4-oxo-3,4-dihydro-2H-1-benzopyran-7-yl}oxy)oxane-2-carboxylic acid
7-hydroxy-3-[hydroxy(3-hydroxy-4-methoxyphenyl)methyl]-5-methoxy-3,4-dihydro-2H-1-benzopyran-4-one = 3,4,5-trihydroxy-6-{5-[hydroxy(7-hydroxy-5-methoxy-4-oxo-3,4-dihydro-2H-1-benzopyran-3-yl)methyl]-2-methoxyphenoxy}oxane-2-carboxylic acid
3-[(2,5-dihydroxy-4-methoxyphenyl)methyl]-7-hydroxy-5-methoxy-3,4-dihydro-2H-1-benzopyran-4-one = 3,4,5-trihydroxy-6-{4-hydroxy-2-[(7-hydroxy-5-methoxy-4-oxo-3,4-dihydro-2H-1-benzopyran-3-yl)methyl]-5-methoxyphenoxy}oxane-2-carboxylic acid
3-[(2,5-dihydroxy-4-methoxyphenyl)methyl]-7-hydroxy-5-methoxy-3,4-dihydro-2H-1-benzopyran-4-one = 6-({3-[(2,5-dihydroxy-4-methoxyphenyl)methyl]-5-methoxy-4-oxo-3,4-dihydro-2H-1-benzopyran-7-yl}oxy)-3,4,5-trihydroxyoxane-2-carboxylic acid
3-[(2,5-dihydroxy-4-methoxyphenyl)methyl]-7-hydroxy-5-methoxy-3,4-dihydro-2H-1-benzopyran-4-one = 3,4,5-trihydroxy-6-{4-hydroxy-5-[(7-hydroxy-5-methoxy-4-oxo-3,4-dihydro-2H-1-benzopyran-3-yl)methyl]-2-methoxyphenoxy}oxane-2-carboxylic acid
4,6-dihydroxy-3-[(4-hydroxy-5-methyl-2-oxo-2H-chromen-3-yl)methyl]-5-methyl-2H-chromen-2-one = 3,4,5-trihydroxy-6-({4-hydroxy-3-[(4-hydroxy-5-methyl-2-oxo-2H-chromen-3-yl)methyl]-5-methyl-2-oxo-2H-chromen-6-yl}oxy)oxane-2-carboxylic acid
4,6-dihydroxy-3-[(4-hydroxy-5-methyl-2-oxo-2H-chromen-3-yl)methyl]-5-methyl-2H-chromen-2-one = 6-({3-[(4,6-dihydroxy-5-methyl-2-oxo-2H-chromen-3-yl)methyl]-5-methyl-2-oxo-2H-chromen-4-yl}oxy)-3,4,5-trihydroxyoxane-2-carboxylic acid
4,6-dihydroxy-3-[(4-hydroxy-5-methyl-2-oxo-2H-chromen-3-yl)methyl]-5-methyl-2H-chromen-2-one = 3,4,5-trihydroxy-6-({6-hydroxy-3-[(4-hydroxy-5-methyl-2-oxo-2H-chromen-3-yl)methyl]-5-methyl-2-oxo-2H-chromen-4-yl}oxy)oxane-2-carboxylic acid
4,7-dihydroxy-3-[(4-hydroxy-5-methyl-2-oxo-2H-chromen-3-yl)methyl]-5-methyl-2H-chromen-2-one = 3,4,5-trihydroxy-6-({4-hydroxy-3-[(4-hydroxy-5-methyl-2-oxo-2H-chromen-3-yl)methyl]-5-methyl-2-oxo-2H-chromen-7-yl}oxy)oxane-2-carboxylic acid
4,7-dihydroxy-3-[(4-hydroxy-5-methyl-2-oxo-2H-chromen-3-yl)methyl]-5-methyl-2H-chromen-2-one = 6-({3-[(4,7-dihydroxy-5-methyl-2-oxo-2H-chromen-3-yl)methyl]-5-methyl-2-oxo-2H-chromen-4-yl}oxy)-3,4,5-trihydroxyoxane-2-carboxylic acid
4,7-dihydroxy-3-[(4-hydroxy-5-methyl-2-oxo-2H-chromen-3-yl)methyl]-5-methyl-2H-chromen-2-one = 3,4,5-trihydroxy-6-({7-hydroxy-3-[(4-hydroxy-5-methyl-2-oxo-2H-chromen-3-yl)methyl]-5-methyl-2-oxo-2H-chromen-4-yl}oxy)oxane-2-carboxylic acid
4-hydroxy-3-{[4-hydroxy-5-(hydroxymethyl)-2-oxo-2H-chromen-3-yl]methyl}-5-methyl-2H-chromen-2-one = 3,4,5-trihydroxy-6-({3-[(4-hydroxy-5-methyl-2-oxo-2H-chromen-3-yl)methyl]-5-(hydroxymethyl)-2-oxo-2H-chromen-4-yl}oxy)oxane-2-carboxylic acid
4-hydroxy-3-{[4-hydroxy-5-(hydroxymethyl)-2-oxo-2H-chromen-3-yl]methyl}-5-methyl-2H-chromen-2-one = 3,4,5-trihydroxy-6-[(3-{[4-hydroxy-5-(hydroxymethyl)-2-oxo-2H-chromen-3-yl]methyl}-5-methyl-2-oxo-2H-chromen-4-yl)oxy]oxane-2-carboxylic acid
5-methoxy-8,17-dioxatetracyclo[8.7.0.0²,⁷.0¹¹,¹⁶]heptadeca-2,4,6,11(16),12,14-hexaene-4,14-diol = 3,4,5-trihydroxy-6-({14-hydroxy-5-methoxy-8,17-dioxatetracyclo[8.7.0.0²,⁷.0¹¹,¹⁶]heptadeca-2,4,6,11(16),12,14-hexaen-4-yl}oxy)oxane-2-carboxylic acid
5-methoxy-8,17-dioxatetracyclo[8.7.0.0²,⁷.0¹¹,¹⁶]heptadeca-2,4,6,11(16),12,14-hexaene-4,14-diol = 3,4,5-trihydroxy-6-({4-hydroxy-5-methoxy-8,17-dioxatetracyclo[8.7.0.0²,⁷.0¹¹,¹⁶]heptadeca-2,4,6,11(16),12,14-hexaen-14-yl}oxy)oxane-2-carboxylic acid
8,17-dioxatetracyclo[8.7.0.0²,⁷.0¹¹,¹⁶]heptadeca-2(7),3,5,11(16),12,14-hexaene-5,14-diol = 3,4,5-trihydroxy-6-({5-hydroxy-8,17-dioxatetracyclo[8.7.0.0²,⁷.0¹¹,¹⁶]heptadeca-2(7),3,5,11(16),12,14-hexaen-14-yl}oxy)oxane-2-carboxylic acid
8,17-dioxatetracyclo[8.7.0.0²,⁷.0¹¹,¹⁶]heptadeca-2(7),3,5,11(16),12,14-hexaene-5,14-diol = 3,4,5-trihydroxy-6-({14-hydroxy-8,17-dioxatetracyclo[8.7.0.0²,⁷.0¹¹,¹⁶]heptadeca-2(7),3,5,11(16),12,14-hexaen-5-yl}oxy)oxane-2-carboxylic acid
5-methoxy-8,17-dioxatetracyclo[8.7.0.0²,⁷.0¹¹,¹⁶]heptadeca-2(7),3,5,11(16),12,14-hexaene-14,15-diol = 3,4,5-trihydroxy-6-({14-hydroxy-5-methoxy-8,17-dioxatetracyclo[8.7.0.0²,⁷.0¹¹,¹⁶]heptadeca-2(7),3,5,11(16),12,14-hexaen-15-yl}oxy)oxane-2-carboxylic acid
5-methoxy-8,17-dioxatetracyclo[8.7.0.0²,⁷.0¹¹,¹⁶]heptadeca-2(7),3,5,11(16),12,14-hexaene-14,15-diol = 3,4,5-trihydroxy-6-({15-hydroxy-5-methoxy-8,17-dioxatetracyclo[8.7.0.0²,⁷.0¹¹,¹⁶]heptadeca-2(7),3,5,11(16),12,14-hexaen-14-yl}oxy)oxane-2-carboxylic acid
5-methoxy-8,17-dioxatetracyclo[8.7.0.0²,⁷.0¹¹,¹⁶]heptadeca-2(7),3,5,11,13,15-hexaene-12,14-diol = 3,4,5-trihydroxy-6-({14-hydroxy-5-methoxy-8,17-dioxatetracyclo[8.7.0.0²,⁷.0¹¹,¹⁶]heptadeca-2(7),3,5,11(16),12,14-hexaen-12-yl}oxy)oxane-2-carboxylic acid
5-methoxy-8,17-dioxatetracyclo[8.7.0.0²,⁷.0¹¹,¹⁶]heptadeca-2(7),3,5,11,13,15-hexaene-12,14-diol = 3,4,5-trihydroxy-6-({12-hydroxy-5-methoxy-8,17-dioxatetracyclo[8.7.0.0²,⁷.0¹¹,¹⁶]heptadeca-2(7),3,5,11,13,15-hexaen-14-yl}oxy)oxane-2-carboxylic acid
5-methoxy-8,17-dioxatetracyclo[8.7.0.0²,⁷.0¹¹,¹⁶]heptadeca-2,4,6,11(16),12,14-hexaene-3,14-diol = 3,4,5-trihydroxy-6-({14-hydroxy-5-methoxy-8,17-dioxatetracyclo[8.7.0.0²,⁷.0¹¹,¹⁶]heptadeca-2(7),3,5,11(16),12,14-hexaen-3-yl}oxy)oxane-2-carboxylic acid
5-methoxy-8,17-dioxatetracyclo[8.7.0.0²,⁷.0¹¹,¹⁶]heptadeca-2,4,6,11(16),12,14-hexaene-3,14-diol = 3,4,5-trihydroxy-6-({3-hydroxy-5-methoxy-8,17-dioxatetracyclo[8.7.0.0²,⁷.0¹¹,¹⁶]heptadeca-2,4,6,11(16),12,14-hexaen-14-yl}oxy)oxane-2-carboxylic acid
9-(6-hydroxy-1-benzofuran-2-yl)-5,5-dimethyl-3,6-dioxatricyclo[5.4.0.0²,⁴]undeca-1(11),7,9-trien-11-ol = 3,4,5-trihydroxy-6-[(2-{11-hydroxy-5,5-dimethyl-3,6-dioxatricyclo[5.4.0.0²,⁴]undeca-1(11),7,9-trien-9-yl}-1-benzofuran-6-yl)oxy]oxane-2-carboxylic acid
9-(6-hydroxy-1-benzofuran-2-yl)-5,5-dimethyl-3,6-dioxatricyclo[5.4.0.0²,⁴]undeca-1(11),7,9-trien-11-ol = 3,4,5-trihydroxy-6-{[9-(6-hydroxy-1-benzofuran-2-yl)-5,5-dimethyl-3,6-dioxatricyclo[5.4.0.0²,⁴]undeca-1(11),7,9-trien-11-yl]oxy}oxane-2-carboxylic acid
11-(6-hydroxy-1-benzofuran-2-yl)-5,5-dimethyl-3,6-dioxatricyclo[5.4.0.0²,⁴]undeca-1(11),7,9-trien-9-ol = 3,4,5-trihydroxy-6-[(2-{9-hydroxy-5,5-dimethyl-3,6-dioxatricyclo[5.4.0.0²,⁴]undeca-1(11),7,9-trien-11-yl}-1-benzofuran-6-yl)oxy]oxane-2-carboxylic acid
11-(6-hydroxy-1-benzofuran-2-yl)-5,5-dimethyl-3,6-dioxatricyclo[5.4.0.0²,⁴]undeca-1(11),7,9-trien-9-ol = 3,4,5-trihydroxy-6-{[11-(6-hydroxy-1-benzofuran-2-yl)-5,5-dimethyl-3,6-dioxatricyclo[5.4.0.0²,⁴]undeca-1(11),7,9-trien-9-yl]oxy}oxane-2-carboxylic acid
5-[12-(hydroxymethyl)-3,10-dioxatricyclo[7.5.0.0²,⁶]tetradeca-1(9),2(6),4,7,12-pentaen-4-yl]benzene-1,3-diol = 3,4,5-trihydroxy-6-{3-hydroxy-5-[12-(hydroxymethyl)-3,10-dioxatricyclo[7.5.0.0²,⁶]tetradeca-1(9),2(6),4,7,12-pentaen-4-yl]phenoxy}oxane-2-carboxylic acid
5-[12-(hydroxymethyl)-3,10-dioxatricyclo[7.5.0.0²,⁶]tetradeca-1(9),2(6),4,7,12-pentaen-4-yl]benzene-1,3-diol = {[4-(3,5-dihydroxyphenyl)-3,10-dioxatricyclo[7.5.0.0²,⁶]tetradeca-1(9),2(6),4,7,12-pentaen-12-yl]methoxy}sulfonic acid
6-{12-methyl-3,10-dioxatricyclo[7.5.0.0²,⁶]tetradeca-1(9),2(6),4,7,12-pentaen-4-yl}benzene-1,2,4-triol = 6-(2,4-dihydroxy-6-{12-methyl-3,10-dioxatricyclo[7.5.0.0²,⁶]tetradeca-1(9),2(6),4,7,12-pentaen-4-yl}phenoxy)-3,4,5-trihydroxyoxane-2-carboxylic acid